Subunit: NCOA7
Organism: Homo sapiens

Complexes listed under this subunit:
1. NCOA7 x6 [PDB; PDB:7obp, PDB:8ar6]